A mathematical model (Homo sapiens)

Compartments: cyt (size 2) NCIT:C13226; nuc (size 1) NCIT:C13197

Species
- TGFb_TGFR1_surface: symbol TGFb_R1_surface; in cyt; initial 17.4741; UniProt P01137 TGFB1; UniProt P36897 TGFBR1; GO:0070021; NCIT:C13376
- TGFb_TGFR2_surface: symbol TGFb_R2_surface; in cyt; initial 14.1832; UniProt P37173 TGFBR2; UniProt P01137 TGFB1; NCIT:C13376; GO:0070021
- TGFb_TGFR1_endo: symbol TGFb_R1_endo; in cyt; initial 11.1105; UniProt P36897 TGFBR1; UniProt P01137 TGFB1; GO:0016197; GO:0070021
- TGFb_TGFR2_endo: symbol TGFb_R2_endo; in cyt; initial 28.8082; UniProt P01137 TGFB1; UniProt P37173 TGFBR2; GO:0070021; GO:0016197
- TGFb: in cyt; initial 100; UniProt P01137 TGFB1
- TGFb_In: in cyt; initial 0; UniProt P01137 TGFB1; GO:0016197
- Active_TGFR2: symbol Active_R2; in cyt; initial 0; UniProt P37173 TGFBR2; NCIT:C45329
- Active_TGFb-TGFR1-TGFR2: symbol Active_Rec; in cyt; initial 0; UniProt P37173 TGFBR2; UniProt P01137 TGFB1; UniProt P36897 TGFBR1; NCIT:C45329
- Active_TGFb-TGFR1-TGFR2_endo: symbol Active_Rec_endo; in cyt; initial 0; UniProt P01137 TGFB1; UniProt P36897 TGFBR1; UniProt P37173 TGFBR2; GO:0016197; NCIT:C45329
- Inactive_TGFb-TGFR1-TGFR2: symbol Inactive_Rec; in cyt; initial 0; UniProt P01137 TGFB1; UniProt P37173 TGFBR2; UniProt P36897 TGFBR1; NCIT:C154407
- pSMAD2_c: symbol pS2_c; in cyt; initial 0; UniProt Q15796 SMAD2; NCIT:C13226; PR:000037070
- SMAD2_c: symbol S2_c; in cyt; initial 1241.58; UniProt Q15796 SMAD2; NCIT:C13226
- SMAD4_c: symbol S4_c; in cyt; initial 544.296; UniProt Q13485 SMAD4; NCIT:C13226
- pS2_pS2_S4_c: in cyt; initial 0; UniProt Q15796 SMAD2; UniProt Q13485 SMAD4; PR:000037070; NCIT:C13226
- pS2_pS2_pS2_c: in cyt; initial 0; UniProt Q15796 SMAD2; PR:000037070; NCIT:C13226; GO:0070206
- SMAD7_mRNA: symbol Smad7mRNA; in cyt; initial 0.0290602; UniProt O15105 SMAD7
- SMAD7_mRNA1: symbol Smad7mRNA1; in nuc; initial 0.189072; UniProt O15105 SMAD7
- SMAD7: symbol S7; in cyt; initial 3.28251; UniProt O15105 SMAD7
- pSMAD2_n: symbol pS2_n; in nuc; initial 0; UniProt Q15796 SMAD2; PR:000037070; NCIT:C13197
- pS2_pS2_S4_n: in nuc; initial 0; UniProt Q13485 SMAD4; UniProt Q15796 SMAD2; PR:000037070; NCIT:C13197
- pS2_pS2_pS2_n: in nuc; initial 0; UniProt Q15796 SMAD2; NCIT:C13197; PR:000037070
- SMAD2_n: symbol S2_n; in nuc; initial 379.462; UniProt Q15796 SMAD2; NCIT:C13197
- SMAD4_n: symbol S4_n; in nuc; initial 462.819; UniProt Q13485 SMAD4; NCIT:C13197

Reactions
1. reaction1: TGFb => (nothing)
   modifier: TGFb_TGFR2_surface (raises the rate)
   rate = cyt * Function_for_reaction1(TGFb, TGFb_R2_surface, k_medium, kf_R2_activation)
   NCIT:C20139
2. reaction2: TGFb_TGFR2_surface => (nothing)
   modifier: TGFb (raises the rate)
   rate = cyt * Function_for_reaction2(TGFb, TGFb_R2_surface, kf_R2_activation)
   GO:0001881
3. reaction3: (nothing) => Active_TGFR2
   modifiers: TGFb (raises the rate), TGFb_TGFR2_surface (raises the rate)
   rate = cyt * Function_for_reaction3(TGFb, TGFb_R2_surface, kf_R2_activation)
   NCIT:C40702
4. reaction4: Active_TGFR2 => (nothing)
   rate = cyt * Function_for_reaction4(Active_R2, index_kb_R2, kf_R2_activation)
   GO:0032801
5. reaction5: (nothing) => TGFb_TGFR2_surface
   modifier: Active_TGFR2 (raises the rate)
   rate = cyt * Function_for_reaction5(Active_R2, index_kb_R2, kf_R2_activation)
   GO:0034394
6. reaction6: (nothing) => TGFb
   modifier: Active_TGFR2 (raises the rate)
   rate = cyt * Function_for_reaction6(Active_R2, index_kb_R2, k_medium, kf_R2_activation)
7. reaction7: TGFb_TGFR1_surface + Active_TGFR2 => Active_TGFb-TGFR1-TGFR2
   rate = cyt * kf_R1_activation * TGFb_R1_surface * Active_R2
8. reaction8: Active_TGFb-TGFR1-TGFR2 => TGFb_TGFR1_surface + Active_TGFR2
   rate = cyt * Function_for_reaction8(Active_Rec, index_kb_R1, kf_R1_activation)
9. reaction9: Active_TGFb-TGFR1-TGFR2_endo => TGFb_TGFR1_endo + TGFb_In
   rate = cyt * kdeg_R2 * Active_Rec_endo
   GO:0001881
10. reaction10: Active_TGFb-TGFR1-TGFR2_endo => TGFb_TGFR2_endo + TGFb_In
   rate = cyt * kdeg_R1 * Active_Rec_endo
   GO:0001881
11. reaction11: Active_TGFb-TGFR1-TGFR2_endo => TGFb_TGFR1_endo + TGFb_TGFR2_endo
   rate = cyt * kin_deg_Ligand * Active_Rec_endo
   GO:0001881
12. reaction12: TGFb_TGFR1_endo => (nothing)
   rate = cyt * kdeg_R1 * TGFb_R1_endo
13. reaction13: TGFb_TGFR2_endo => (nothing)
   rate = cyt * kdeg_R2 * TGFb_R2_endo
14. reaction14: Active_TGFb-TGFR1-TGFR2 + SMAD7 => Inactive_TGFb-TGFR1-TGFR2
   rate = cyt * kf_Seq_S7_Rec * Active_Rec * S7
15. reaction15: Inactive_TGFb-TGFR1-TGFR2 => Active_TGFb-TGFR1-TGFR2 + SMAD7
   rate = cyt * Function_for_reaction15(Inactive_Rec, index_seq_kb, kf_Seq_S7_Rec)
   GO:0001881
16. reaction16: Inactive_TGFb-TGFR1-TGFR2 => TGFb_TGFR1_surface + TGFb_TGFR2_surface + SMAD7
   rate = cyt * Function_for_reaction16(Inactive_Rec, index_induced_ligand_deg, kin_deg_Ligand)
   GO:0001881
17. reaction17: Inactive_TGFb-TGFR1-TGFR2 => TGFb_TGFR1_surface + TGFb_In + SMAD7
   rate = cyt * Function_for_reaction17(Inactive_Rec, index_induced_R2_deg, kdeg_R2)
   GO:0001881
18. reaction18: TGFb_TGFR1_surface => TGFb_TGFR1_endo
   rate = cyt * k_in_R1_C2 * TGFb_R1_surface
   GO:0048227
19. reaction19: TGFb_TGFR2_surface => TGFb_TGFR2_endo
   rate = cyt * k_in_R2_C2 * TGFb_R2_surface
   GO:0048227
20. reaction20: TGFb_TGFR1_endo => TGFb_TGFR1_surface
   rate = cyt * Function_for_reaction20_6_0(TGFb_R1_endo, index_k_out_1_relative_speed_C2, k_in_R1_C2)
   GO:1990126
21. reaction21: TGFb_TGFR2_endo => TGFb_TGFR2_surface
   rate = cyt * Function_for_reaction21_6_0(TGFb_R2_endo, index_k_out_2_relative_speed_C2, k_in_R2_C2)
   GO:1990126
22. reaction22: Active_TGFb-TGFR1-TGFR2 => Active_TGFb-TGFR1-TGFR2_endo
   rate = cyt * Function_for_reaction22_6_0(Active_Rec, index_active_Rec_internalize_C2, k_in_R1_C2)
   GO:0048227
23. reaction23: Active_TGFb-TGFR1-TGFR2_endo => TGFb_TGFR1_endo + TGFb_TGFR2_endo + TGFb_In
   rate = cyt * k_disso_Active_Rec * Active_Rec_endo
   GO:0001881
24. reaction24: TGFb_In => (nothing)
   rate = cyt * kin_deg_Ligand * TGFb_In
25. reaction25: TGFb => (nothing)
   rate = cyt * kout_deg_Ligand_100pM * TGFb
26. reaction26: SMAD2_c => pSMAD2_c
   modifier: Active_TGFb-TGFR1-TGFR2_endo (raises the rate)
   rate = cyt * Function_for_reaction26(Active_Rec_endo, S2_c, k_phosphorylation)
27. reaction27: 2 pSMAD2_c + SMAD4_c => pS2_pS2_S4_c
   rate = cyt * kf_trimmer * pS2_c^2 * S4_c
   GO:0070208
28. reaction28: pS2_pS2_S4_c => 2 pSMAD2_c + SMAD4_c
   rate = cyt * kb_trimmer * pS2_pS2_S4_c
29. reaction29: 2 pSMAD2_n + SMAD4_n => pS2_pS2_S4_n
   rate = nuc * kf_trimmer * pS2_n^2 * S4_n
   GO:0070208
30. reaction30: pS2_pS2_S4_n => 2 pSMAD2_n + SMAD4_n
   rate = nuc * kb_trimmer * pS2_pS2_S4_n
31. reaction31: 3 pSMAD2_c => pS2_pS2_pS2_c
   rate = cyt * Function_for_reaction31_2_0(index_kf_homotrimer, kf_trimmer, pS2_c)
   GO:0070207
32. reaction32: 3 pSMAD2_n => pS2_pS2_pS2_n
   rate = nuc * Function_for_reaction32_1_0(index_kf_homotrimer, kf_trimmer, pS2_n)
   GO:0070207
33. reaction33: pS2_pS2_pS2_n => 3 pSMAD2_n
   rate = nuc * Function_for_reaction33_4_0(index_kb_homotrimer, kb_trimmer, pS2_pS2_pS2_n)
34. reaction34: pS2_pS2_pS2_c => 3 pSMAD2_c
   rate = cyt * Function_for_reaction34_4_0(index_kb_homotrimer, kb_trimmer, pS2_pS2_pS2_c)
35. reaction35: SMAD2_c => SMAD2_n
   rate = Function_for_reaction35_7_0(S2_c, S2_import_to_nuc_C2, cyt)
   GO:0006606
36. reaction36: SMAD2_n => SMAD2_c
   rate = Function_for_reaction36_7_0(S2_export_from_nuc_C2, S2_n, nuc)
   GO:0006611
37. reaction37: SMAD4_c => SMAD4_n
   rate = Function_for_reaction37_7_0(S4_c, S4_import_to_nuc_C2, cyt)
   GO:0006606
38. reaction38: SMAD4_n => SMAD4_c
   rate = Function_for_reaction38_7_0(S4_export_from_nuc_C2, S4_n, nuc)
   GO:0006611
39. reaction39: pSMAD2_c => pSMAD2_n
   rate = Function_for_reaction39_7_0(S2_import_to_nuc_C2, cyt, pS2_c)
   GO:0006606
40. reaction40: pSMAD2_n => pSMAD2_c
   rate = Function_for_reaction40_7_0(S2_export_from_nuc_C2, nuc, pS2_n)
   GO:0006611
41. reaction41: pS2_pS2_S4_c => pS2_pS2_S4_n
   rate = Function_for_reaction41_2_0(Trimer_import_to_nuc, cyt, pS2_pS2_S4_c)
   GO:0006606
42. reaction42: pS2_pS2_pS2_c => pS2_pS2_pS2_n
   rate = Function_for_reaction42(Trimer_import_to_nuc, cyt, pS2_pS2_pS2_c)
   GO:0006606
43. reaction43: pSMAD2_n => SMAD2_n
   rate = nuc * k_Dephos_C2 * pS2_n
44. reaction44: pS2_pS2_S4_n => pSMAD2_n + SMAD2_n + SMAD4_n
   rate = nuc * Function_for_reaction44_7_0(index_trimer_dephos, k_Dephos_C2, pS2_pS2_S4_n)
45. reaction45: (nothing) => SMAD2_c
   rate = cyt * Function_for_reaction45_7_0(S2_export_from_nuc_C2, S2_import_to_nuc_C2, S2_total_C2, kdeg_S2)
46. reaction46: (nothing) => SMAD4_c
   rate = cyt * Function_for_reaction46_7_0(S4_export_from_nuc_C2, S4_import_to_nuc_C2, S4_total_C2, kdeg_S4)
47. reaction47: (nothing) => TGFb_TGFR1_surface
   rate = cyt * Function_for_reaction47_7_0(R1_total_C2, index_k_out_1_relative_speed_C2, k_in_R1_C2, kdeg_R1)
48. reaction48: (nothing) => TGFb_TGFR2_surface
   rate = cyt * Function_for_reaction48_4_0(R2_total_C2, index_k_out_2_relative_speed_C2, k_in_R2_C2, kdeg_R2)
49. reaction51: (nothing) => SMAD7_mRNA1
   modifier: pS2_pS2_S4_n (raises the rate)
   rate = nuc * Function_for_reaction51_6_0(DRB, K_mran, S7KD, hill_fact1, k_induced_S7_production_C2, mRNA_prod_C2, pS2_pS2_S4_n)
   GO:0009299
50. reaction52: SMAD7_mRNA1 => SMAD7_mRNA
   rate = Function_for_reaction52_3_0(Smad7mRNA1, export_cytoplasm, nuc)
   GO:0006397
51. reaction53: (nothing) => SMAD7
   modifier: SMAD7_mRNA (raises the rate)
   rate = cyt * Function_for_reaction53_4_0(Smad7mRNA, k_S7_protein_C2)
   GO:0009299
52. reaction54: SMAD2_c => (nothing)
   rate = cyt * kdeg_S2 * S2_c
53. reaction55: SMAD2_n => (nothing)
   rate = nuc * kdeg_S2 * S2_n
54. reaction56: pSMAD2_n => (nothing)
   rate = nuc * kdeg_S2 * pS2_n
55. reaction57: pSMAD2_c => (nothing)
   rate = cyt * kdeg_S2 * pS2_c
56. reaction58: SMAD4_c => (nothing)
   rate = cyt * kdeg_S4 * S4_c
57. reaction59: SMAD4_n => (nothing)
   rate = nuc * kdeg_S4 * S4_n
58. reaction60: pS2_pS2_S4_c => pSMAD2_c + SMAD4_c
   rate = cyt * kdeg_S2 * pS2_pS2_S4_c
59. reaction61: pS2_pS2_S4_c => 2 pSMAD2_c
   rate = cyt * kdeg_S4 * pS2_pS2_S4_c
60. reaction62: pS2_pS2_pS2_c => 2 pSMAD2_c
   rate = cyt * kdeg_S2 * pS2_pS2_pS2_c
61. reaction63: pS2_pS2_S4_n => pSMAD2_n + SMAD4_n
   rate = nuc * kdeg_S2 * pS2_pS2_S4_n
62. reaction64: pS2_pS2_S4_n => 2 pSMAD2_n
   rate = nuc * kdeg_S4 * pS2_pS2_S4_n
63. reaction65: pS2_pS2_pS2_n => 2 pSMAD2_n
   rate = nuc * kdeg_S2 * pS2_pS2_pS2_n
64. reaction66: SMAD7_mRNA1 => (nothing)
   rate = nuc * kmRNA1deg_S7 * Smad7mRNA1
65. reaction67: SMAD7_mRNA => (nothing)
   rate = cyt * kmRNAdeg_S7 * Smad7mRNA
66. reaction68: SMAD7 => (nothing)
   rate = cyt * kdeg_S7 * S7

Rules and equations
- NUC_CYT_SMAD2 = (2 * pS2_pS2_S4_n + S2_n + pS2_n + 3 * pS2_pS2_pS2_n) / (2 * pS2_pS2_S4_c + S2_c + pS2_c + 3 * pS2_pS2_pS2_c)

Functions
- Function_for_reaction4(Active_R2, index_kb_R2, kf_R2_activation) = Active_R2 * index_kb_R2 * kf_R2_activation
- Function_for_reaction34_4_0(index_kb_homotrimer, kb_trimmer, pS2_pS2_pS2_c) = index_kb_homotrimer * kb_trimmer * pS2_pS2_pS2_c
- Function_for_reaction35_7_0(S2_c, S2_import_to_nuc_C2, cyt) = cyt * S2_c * S2_import_to_nuc_C2
- Function_for_reaction21_6_0(TGFb_R2_endo, index_k_out_2_relative_speed_C2, k_in_R2_C2) = TGFb_R2_endo * index_k_out_2_relative_speed_C2 * k_in_R2_C2
- Function_for_reaction22_6_0(Active_Rec, index_active_Rec_internalize_C2, k_in_R1_C2) = Active_Rec * index_active_Rec_internalize_C2 * k_in_R1_C2
- Function_for_reaction37_7_0(S4_c, S4_import_to_nuc_C2, cyt) = cyt * S4_c * S4_import_to_nuc_C2
- Function_for_reaction20_6_0(TGFb_R1_endo, index_k_out_1_relative_speed_C2, k_in_R1_C2) = TGFb_R1_endo * index_k_out_1_relative_speed_C2 * k_in_R1_C2
- Function_for_reaction32_1_0(index_kf_homotrimer, kf_trimmer, pS2_n) = index_kf_homotrimer * kf_trimmer * pS2_n^3
- Function_for_reaction26(Active_Rec_endo, S2_c, k_phosphorylation) = Active_Rec_endo * S2_c * k_phosphorylation
- Function_for_reaction16(Inactive_Rec, index_induced_ligand_deg, kin_deg_Ligand) = Inactive_Rec * index_induced_ligand_deg * kin_deg_Ligand
- Function_for_reaction31_2_0(index_kf_homotrimer, kf_trimmer, pS2_c) = index_kf_homotrimer * kf_trimmer * pS2_c^3
- Function_for_reaction45_7_0(S2_export_from_nuc_C2, S2_import_to_nuc_C2, S2_total_C2, kdeg_S2) = S2_total_C2 * (S2_import_to_nuc_C2 * kdeg_S2 + S2_export_from_nuc_C2 * kdeg_S2 + kdeg_S2^2) / (2 * S2_import_to_nuc_C2 + S2_export_from_nuc_C2 + kdeg_S2)
- Function_for_reaction46_7_0(S4_export_from_nuc_C2, S4_import_to_nuc_C2, S4_total_C2, kdeg_S4) = S4_total_C2 * (S4_import_to_nuc_C2 * kdeg_S4 + S4_export_from_nuc_C2 * kdeg_S4 + kdeg_S4^2) / (2 * S4_import_to_nuc_C2 + S4_export_from_nuc_C2 + kdeg_S4)
- Function_for_reaction2(TGFb, TGFb_R2_surface, kf_R2_activation) = TGFb * TGFb_R2_surface * kf_R2_activation
- Function_for_reaction17(Inactive_Rec, index_induced_R2_deg, kdeg_R2) = Inactive_Rec * index_induced_R2_deg * kdeg_R2
- Function_for_reaction6(Active_R2, index_kb_R2, k_medium, kf_R2_activation) = Active_R2 * index_kb_R2 * kf_R2_activation / k_medium
- Function_for_reaction3(TGFb, TGFb_R2_surface, kf_R2_activation) = TGFb * TGFb_R2_surface * kf_R2_activation
- Function_for_reaction15(Inactive_Rec, index_seq_kb, kf_Seq_S7_Rec) = Inactive_Rec * index_seq_kb * kf_Seq_S7_Rec
- Function_for_reaction8(Active_Rec, index_kb_R1, kf_R1_activation) = Active_Rec * index_kb_R1 * kf_R1_activation
- Function_for_reaction5(Active_R2, index_kb_R2, kf_R2_activation) = Active_R2 * index_kb_R2 * kf_R2_activation
- Function_for_reaction1(TGFb, TGFb_R2_surface, k_medium, kf_R2_activation) = TGFb * TGFb_R2_surface * kf_R2_activation / k_medium
- Function_for_reaction38_7_0(S4_export_from_nuc_C2, S4_n, nuc) = nuc * S4_n * S4_export_from_nuc_C2
- Function_for_reaction47_7_0(R1_total_C2, index_k_out_1_relative_speed_C2, k_in_R1_C2, kdeg_R1) = R1_total_C2 * k_in_R1_C2 * kdeg_R1^2 / (k_in_R1_C2 * kdeg_R1 + kdeg_R1^2 + index_k_out_1_relative_speed_C2 * k_in_R1_C2 * kdeg_R1)
- Function_for_reaction53_4_0(Smad7mRNA, k_S7_protein_C2) = Smad7mRNA * k_S7_protein_C2
- Function_for_reaction33_4_0(index_kb_homotrimer, kb_trimmer, pS2_pS2_pS2_n) = index_kb_homotrimer * kb_trimmer * pS2_pS2_pS2_n
- Function_for_reaction51_6_0(DRB, K_mran, S7KD, hill_fact1, k_induced_S7_production_C2, mRNA_prod_C2, pS2_pS2_S4_n) = DRB * S7KD * (mRNA_prod_C2 + k_induced_S7_production_C2 * pS2_pS2_S4_n^hill_fact1 / (K_mran^hill_fact1 + pS2_pS2_S4_n^hill_fact1))
- Function_for_reaction39_7_0(S2_import_to_nuc_C2, cyt, pS2_c) = cyt * S2_import_to_nuc_C2 * pS2_c
- Function_for_reaction40_7_0(S2_export_from_nuc_C2, nuc, pS2_n) = nuc * S2_export_from_nuc_C2 * pS2_n
- Function_for_reaction36_7_0(S2_export_from_nuc_C2, S2_n, nuc) = nuc * S2_n * S2_export_from_nuc_C2
- Function_for_reaction44_7_0(index_trimer_dephos, k_Dephos_C2, pS2_pS2_S4_n) = index_trimer_dephos * k_Dephos_C2 * pS2_pS2_S4_n
- Function_for_reaction42(Trimer_import_to_nuc, cyt, pS2_pS2_pS2_c) = cyt * Trimer_import_to_nuc * pS2_pS2_pS2_c
- Function_for_reaction41_2_0(Trimer_import_to_nuc, cyt, pS2_pS2_S4_c) = cyt * Trimer_import_to_nuc * pS2_pS2_S4_c
- Function_for_reaction52_3_0(Smad7mRNA1, export_cytoplasm, nuc) = nuc * Smad7mRNA1 * export_cytoplasm
- Function_for_reaction48_4_0(R2_total_C2, index_k_out_2_relative_speed_C2, k_in_R2_C2, kdeg_R2) = R2_total_C2 * k_in_R2_C2 * kdeg_R2^2 / (k_in_R2_C2 * kdeg_R2 + kdeg_R2^2 + index_k_out_2_relative_speed_C2 * k_in_R2_C2 * kdeg_R2)

Parameters
DRB = 1; K_mran = 223.586; R1_total_C2 = 28.5846; R2_total_C2 = 42.9914; S2_export_from_nuc_C2 = 2.77955; S2_import_to_nuc_C2 = 0.424833; S2_total_C2 = 1621.04; S4_export_from_nuc_C2 = 0.133133; S4_import_to_nuc_C2 = 0.0586436; S4_total_C2 = 1007.11; S7KD = 1; Trimer_import_to_nuc = 0.144035
export_cytoplasm = 0.0304373; hill_fact1 = 3.9863; index_active_Rec_internalize_C2 = 0.509967; index_induced_R2_deg = 1.00038; index_induced_ligand_deg = 2.72107; index_k_out_1_relative_speed_C2 = 1.1329; index_k_out_2_relative_speed_C2 = 0.491445; index_kb_R1 = 1.6129; index_kb_R2 = 8.70499; index_kb_homotrimer = 0.0163922; index_kf_homotrimer = 4.48579; index_seq_kb = 0.000865132
index_trimer_dephos = 2.61014; k_Dephos_C2 = 0.277753; k_S7_protein_C2 = 0.115668; k_disso_Active_Rec = 0.0010394; k_in_R1_C2 = 0.133361; k_in_R2_C2 = 1.13005; k_induced_S7_production_C2 = 4.71463; k_medium = 2e+06; k_phosphorylation = 0.070156; kb_trimmer = 1.60773; kdeg_R1 = 0.0586584; kdeg_R2 = 0.00100039
kdeg_S2 = 0.000514084; kdeg_S4 = 0.00480203; kdeg_S7 = 0.00102402; kf_R1_activation = 4.98549; kf_R2_activation = 4.95559; kf_Seq_S7_Rec = 0.882455; kf_trimmer = 4.81425; kin_deg_Ligand = 0.720182; kmRNA1deg_S7 = 0.00523181; kmRNAdeg_S7 = 0.0990158; kout_deg_Ligand_100pM = 0.000361896; mRNA_prod_C2 = 0.00674402

Initial assignments
- TGFb_R1_surface = R1_total_C2 * kdeg_R1 * (kdeg_R1 + index_k_out_1_relative_speed_C2 * k_in_R1_C2) / (k_in_R1_C2 * kdeg_R1 + kdeg_R1^2 + index_k_out_1_relative_speed_C2 * k_in_R1_C2 * kdeg_R1)
- TGFb_R2_surface = R2_total_C2 * kdeg_R2 * (kdeg_R2 + index_k_out_2_relative_speed_C2 * k_in_R2_C2) / (k_in_R2_C2 * kdeg_R2 + kdeg_R2^2 + index_k_out_2_relative_speed_C2 * k_in_R2_C2 * kdeg_R2)
- TGFb_R1_endo = R1_total_C2 * k_in_R1_C2 * kdeg_R1 / (k_in_R1_C2 * kdeg_R1 + kdeg_R1^2 + index_k_out_1_relative_speed_C2 * k_in_R1_C2 * kdeg_R1)
- TGFb_R2_endo = R2_total_C2 * k_in_R2_C2 * kdeg_R2 / (k_in_R2_C2 * kdeg_R2 + kdeg_R2^2 + index_k_out_2_relative_speed_C2 * k_in_R2_C2 * kdeg_R2)
- S2_c = S2_total_C2 * (S2_export_from_nuc_C2 + kdeg_S2) / (2 * S2_import_to_nuc_C2 + S2_export_from_nuc_C2 + kdeg_S2)
- S4_c = S4_total_C2 * (S4_export_from_nuc_C2 + kdeg_S4) / (2 * S4_import_to_nuc_C2 + S4_export_from_nuc_C2 + kdeg_S4)
- Smad7mRNA = export_cytoplasm * mRNA_prod_C2 / (2 * kmRNAdeg_S7 * (export_cytoplasm + kmRNA1deg_S7))
- Smad7mRNA1 = mRNA_prod_C2 / (export_cytoplasm + kmRNA1deg_S7)
- S7 = export_cytoplasm * k_S7_protein_C2 * mRNA_prod_C2 / (2 * kdeg_S7 * kmRNAdeg_S7 * (export_cytoplasm + kmRNA1deg_S7))
- S2_n = 2 * S2_total_C2 * S2_import_to_nuc_C2 / (2 * S2_import_to_nuc_C2 + S2_export_from_nuc_C2 + kdeg_S2)
- S4_n = 2 * S4_total_C2 * S4_import_to_nuc_C2 / (2 * S4_import_to_nuc_C2 + S4_export_from_nuc_C2 + kdeg_S4)

This is Strasen2018 - TGFb SMAD Signalling Class 2 (BioModels BIOMD0000000999).

Organism: Homo sapiens
Publication: PMID 29371237
Annotated as: GO:0007179, GO:0038105

Model depicting class 2 signaling class observed upon stimulation with 100 pM TGFβ1.